dammarenediol 12-hydroxylase
Rhea reaction RHEA:38579

Enzyme classification: EC 1.14.14.120, dammarenediol 12-hydroxylase
Equation: dammarenediol-II + reduced [NADPH--hemoprotein reductase] + O2 = (20S)-protopanaxadiol + oxidized [NADPH--hemoprotein reductase] + H2O + H(+)
Left side:
- dammarenediol-II: CHEBI:62416; formula C30H52O2, charge 0; SMILES CC(C)=CCC[C@](C)(O)[C@H]1CC[C@]2(C)[C@@H]1CC[C@@H]1[C@@]3(C)CC[C@H](O)C(C)(C)[C@@H]3CC[C@]12C
- reduced [NADPH--hemoprotein reductase]: GENERIC:11964; reactive part FMNH2 (CHEBI:57618)
- O2 [dioxygen]: CHEBI:15379; formula O2, charge 0; SMILES O=O
Right side:
- (20S)-protopanaxadiol: CHEBI:75950; formula C30H52O3, charge 0; SMILES CC(C)=CCC[C@](C)(O)[C@H]1CC[C@]2(C)[C@@H]1[C@H](O)C[C@@H]1[C@@]3(C)CC[C@H](O)C(C)(C)[C@@H]3CC[C@]12C
- oxidized [NADPH--hemoprotein reductase]: GENERIC:11965; reactive part FMN (CHEBI:58210)
- H2O [water]: CHEBI:15377; formula H2O, charge 0; SMILES O
- H(+) [hydron]: CHEBI:15378; formula H, charge 1; SMILES [H+]
Reaction SMILES (left to right): [H][C@]12CC[C@]3([H])[C@@]([H])([C@@](C)(O)CCC=C(C)C)CC[C@@]3(C)[C@]1(C)CC[C@@]1([H])C(C)(C)[C@@H](O)CC[C@]21C.CC1=C(C)C=C2C(=C1)NC1=C(NC(=O)NC1=O)N2C[C@H](O)[C@H](O)[C@H](O)COP(=O)([O-])[O-].O=O>>[H][C@]12C[C@@H](O)[C@]3([H])[C@@]([H])([C@@](C)(O)CCC=C(C)C)CC[C@@]3(C)[C@]1(C)CC[C@@]1([H])C(C)(C)[C@@H](O)CC[C@]21C.CC1=C(C)C=C2C(=C1)/N=C1/C(=O)[N-]C(=O)N=C1N2C[C@H](O)[C@H](O)[C@H](O)COP(=O)([O-])[O-].[H]O[H].[H+]
Status: approved, chemically balanced.
Gene Ontology function: GO:0102556 dammarenediol 12-hydroxylase activity
Cross-references: MetaCyc RXN-14975; KEGG R10540

Enzymes curated in Swiss-Prot (1 proteins, 1 organisms):
- Panax ginseng (Korean ginseng): CYP716A47, Dammarenediol 12-hydroxylase (H2DH16; physiological direction left-to-right; experimental; PMID:22039120, PMID:29509695)

Literature: PMID:22039120
